large subunit ribosomal protein L41e
KEGG ortholog K02928
Symbol: RP-L41e, RPL41

[Pathways]
- Ribosome (map03010)
- Coronavirus disease - COVID-19 (map05171)

[Functional classification]
- KEGG Orthology (KO) > Brite Hierarchies > Protein families: genetic information processing > Ribosome
- Ribosome > Ribosomal proteins > Eukaryotes > Large subunit
- Ribosome > Ribosomal proteins > Archaea > Large subunit
- Ribosomal proteins [br01610.html] > Ribosomal proteins in prokaryotes and eukaryotes

[Genes in model organisms]
- Homo sapiens (human): RPL41
- Mus musculus (house mouse): Rpl41
- Drosophila melanogaster (fruit fly): RpL41
- Caenorhabditis elegans (nematode): rpl-41.1, rpl-41.2
- Saccharomyces cerevisiae (budding yeast): RPL41B, RPL41A
- Arabidopsis thaliana (thale cress): AT1G56045, AT2G40205, AT3G08520, AT3G11120, AT3G56020
- Rattus norvegicus (rat): Rpl41
- Danio rerio (zebrafish): rpl41
- Schizosaccharomyces pombe (fission yeast): rpl4101, rpl4102

[Cross-references]
- GO: 0022625

[References]
- Ishii K et al. Characteristics and clustering of human ribosomal protein genes. BMC Genomics 7:37 (2006) doi:10.1186/1471-2164-7-37
- Klaudiny J et al. Characterization by cDNA cloning of the mRNA of a highly basic human protein homologous to the yeast ribosomal protein YL41. Biochem Biophys Res Commun 187:901-6 (1992) PMID:1326959
